Reaction: UDP-D-galacturonate:1,4-alpha-poly-D-galacturonate 4-alpha-D-galacturonosyltransferase
KEGG reaction R04343

Equation
UDP-D-galacturonate + Pectate <=> UDP + Pectate

Compounds
  UDP (C00015, C9H14N2O12P2)
  Pectate (C00470, C12H18O13(C6H8O6)n-2)
  UDP-D-galacturonate (C00617, C15H22N2O18P2)

Substrate-product pairs
  UDP / UDP-D-galacturonate (RC00005)
  Pectate / Pectate (RC00049)

Enzymes
  polygalacturonate 4-alpha-galacturonosyltransferase (EC 2.4.1.43)

Comment
  Same as: R06072

Cross-references
  RHEA: 13576
